Pik3c2g, phosphatidylinositol-4-phosphate 3-kinase, catalytic subunit type 2 gamma (Rattus norvegicus)
============================================================

Lipid-related gene in the LIPID MAPS Proteome Database (LMP012885). Gene ID 116720. UniProt O70173.

Alternate names: phosphatidylinositol 4-phosphate 3-kinase C2 domain-containing subunit gamma; PI3K-C2gamma; PI3K-C2-gamma; ptdIns-3-kinase C2 gamma; ptdIns-3-kinase C2 subunit gamma; phosphoinositide 3-Kinase-C2-gamma; phosphoinositide-3-kinase, class 2, gamma polypeptide; phosphatidylinositol 3-kinase, C2 domain containing, gamma polypeptide; phosphatidylinositol-4-phosphate 3-kinase C2 domain-containing subunit gamma; phosphatidylinositol-4-phosphate 3-kinase C2 domain-containing gamma polypeptide;
Map Location: 4q44
EC Number: 2.7.1.154
Summary: catalyzes the addition of a phosphate group to the 3' position for phosphotidylinositol and PtdIns 4-P substrates, but not for PtdIns 4,5-P2 [RGD, Feb 2006]
Catalytic Activity: ATP + 1-phosphatidyl-1D-myo-inositol 4- phosphate = ADP + 1-phosphatidyl-1D-myo-inositol 3,4-bisphosphate.
Function: Generates phosphatidylinositol 3-phosphate (PtdIns3P) and phosphatidylinositol 3,4-bisphosphate (PtdIns(3,4)P2) that act as second messengers. May play a role in SDF1A-stimulated chemotaxis (By similarity)
Similarity: Belongs to the PI3/PI4-kinase family. {ECO:0000255 PROSITE-ProRule:PRU00879, ECO:0000255 PROSITE- ProRule:PRU00880}.
Similarity: Contains 1 C2 domain
Similarity: Contains 1 C2 PI3K-type domain. {ECO:0000255 PROSITE- ProRule:PRU00880}.
Similarity: Contains 1 PI3K/PI4K domain. {ECO:0000255 PROSITE- ProRule:PRU00269}.
Similarity: Contains 1 PI3K-RBD domain. {ECO:0000255 PROSITE- ProRule:PRU00879}.
Similarity: Contains 1 PIK helical domain. {ECO:0000255 PROSITE- ProRule:PRU00878}.
Similarity: Contains 1 PX (phox homology) domain
Subcellular Location: Membrane ; Peripheral membrane protein .
Tissue Specificity: Predominantly expressed in normal liver. High levels also found in regenerating liver. Very low levels found in heart and testis
KEGG pathways: Inositol phosphate metabolism; Metabolic pathways; Phosphatidylinositol signaling system
GO function: 1-phosphatidylinositol-3-kinase activity (IBA); 1-phosphatidylinositol-4-phosphate 3-kinase activity (IDA); ATP binding (IEA); phosphatidylinositol binding (IEA)
GO process: chemotaxis (IEA); phosphatidylinositol-3-phosphate biosynthetic process (IBA); phosphatidylinositol-mediated signaling (IEA)
GO component: Golgi apparatus (IDA); nuclear envelope (IDA); phosphatidylinositol 3-kinase complex (IBA); plasma membrane (IDA)
Domains: Armadillo-type fold; C2 domain; Phosphatidylinositol 3-/4-kinase, catalytic domain; Phosphatidylinositol 3-kinase Ras-binding (PI3K RBD) domain; Phosphatidylinositol 3-kinase, C2 domain; Phosphatidylinositol 3/4-kinase, conserved site; Phosphatidylinositol Kinase; Phosphoinositide 3-kinase, accessory (PIK) domain; Phox homologous domain; Protein kinase-like domain; Ubiquitin-related domain